The Human Papilloma Virus type 16 (HPV16) L2 Viroporin (L2 Viroporin) Family (TC 1.A.86)

Transporter Classification Database family. Class 1: Channels/Pores; subclass 1.A: α-Type Channels.

During cellular invasion, human papilloma virus type 16 (HPV16) transfers its viral genome (vDNA) across the endosomal membrane prior to its accumulation at nuclear PML bodies for the establishment of infection. After cellular uptake, the capsid likely undergoes pH-dependent disassembly within the endo-/lysosomal compartment, thereby exposing hidden domains in L2 that facilitate membrane penetration of L2/vDNA complexes. Regions of L2 that physically interact with membranes include residues 45 to 67. In vitro, the predicted TMS adopts an alpha-helical structure in lipid environments and can function as a real TM domain, although not as efficiently as the bona fide TM domain (Bronnimann et al. 2013). An L2 double point mutant renders the TM domain nonfunctional and blocks HPV16 infection by preventing endosomal translocation of vDNA. The TM domain contains three highly conserved GxxxG motifs. These motifs facilitate homotypic and heterotypic interactions between TM helices and are important for vDNA translocation. Disruption of some of these GxxxG motifs resulted in noninfectious viruses. This TMS self-associates for the transfer of vDNA across the endo-/lysosomal membrane (Bronnimann et al., 2013). There is some question as to whether L2 functions as a viroporin.